Data on one enzyme class from the literature (BRENDA) (part 13 of 26)
Reaction: a 2'-deoxyribonucleoside 5'-triphosphate + DNAn = diphosphate + DNAn+1
Reaction and mechanism in Drosophila melanogaster: a 2'-deoxyribonucleoside 5'-triphosphate + DNAn = diphosphate + DNAn+1 (mechanism) [Fisher 1994, Wang 1991]; a 2'-deoxyribonucleoside 5'-triphosphate + DNAn = diphosphate + DNAn+1 (overview: basic mechanism of replicative DNA polymerases alpha and delta) [Fisher 1994]; a 2'-deoxyribonucleoside 5'-triphosphate + DNAn = diphosphate + DNAn+1 (mechanism of polymerase translocation along templates) [Fisher 1994]
Natural substrates and products in Drosophila melanogaster: deoxynucleoside triphosphate + DNAn -> diphosphate + DNAn+1 (DNA polymerase delta: with its auxiliary factor i.e. proliferating cell nuclear antigen, largely responsible for leading-strand synthesis) [Fisher 1994]; deoxynucleoside triphosphate + DNAn -> diphosphate + DNAn+1 (DNA polymerase alpha: with its associated primase largely responsible for lagging-strand synthesis) [Fisher 1994]; deoxynucleoside triphosphate + DNAn -> diphosphate + DNAn+1 (overview: physiological roles in replication and in DNA repair synthesis) [Wang 1991]; deoxynucleoside triphosphate + DNAn -> diphosphate + DNAn+1 (DNA polymerase gamma: required for mitochondrial DNA replication but encoded in the nucleus) [Wang 1991]; deoxynucleoside triphosphate + DNAn -> diphosphate + DNAn+1 [Lehman 1989, Hübscher 1984, Aoyagi 1994, Peck 1992]
Substrates and products in Drosophila melanogaster: deoxynucleoside triphosphate + DNAn -> diphosphate + DNAn+1 (interaction of polymerases with template-primers containing chemically modified or damaged bases) [Fisher 1994]; deoxynucleoside triphosphate + DNAn -> diphosphate + DNAn+1 (fidelity of DNA replication) [Fisher 1994]; deoxynucleoside triphosphate + DNAn -> diphosphate + DNAn+1 (DNA substrate: gapped duplex or single-stranded 5'-ends smaller than 100 nucleotides, pol I, pol II and pol III) [Wang 1991]; deoxynucleoside triphosphate + DNAn -> diphosphate + DNAn+1 (exonuclease 3'--5' activity) [Aoyagi 1994]; deoxynucleoside triphosphate + DNAn -> diphosphate + DNAn+1 (preference for poly(dA)/oligo(dT)10:1 as a template primer and has high processivity for DNA synthesis) [Takeuchi 2004]; deoxynucleoside triphosphate + DNAn -> diphosphate + DNAn+1 [Luo 2005, Nishida 2008a, Takahashi 2008]; 2'-deoxyguanosine triphosphate + DNAn -> diphosphate + DNAn+1 [Mazzucco 2008]
Metals and ions in Drosophila melanogaster: Mg2+ (DNA polymerase alpha: increasing concentrations of Mg2+ lead to a dramatically increased affinity for poly(dT) and poly(dC) polypyrimidines, has little or no effect on the interaction of the enzyme with poly(dA)) [Fisher 1994]; Mg2+ (free Mg2+ competes with primer for enzyme binding, dramatic inhibition at Mg2+ concentration above the optimum, catalytic core binds primer through a Mg2+-chelate, with each of 4 Mg2+ ions acting to coordinate 2 phosphodiester groups) [Fisher 1994]; Mg2+ [Wang 1991]; Mg2+ (required) [Aoyagi 1994]; Mg2+ (divalent cation required, optimal concentration is 5 mm) [Takeuchi 2004]; Mg2+ (synthesizes DNA processively in the presence of Mn2+ and Mg2+, optimal Mg2+ concentration is 3 mM) [Oshige 2004]; Mn2+ (synthesizes DNA processively in the presence of Mn2+ and Mg2+) [Oshige 2004]
Activators (+) in Drosophila melanogaster: proliferating cell nuclear antigen (PCNA, specific auxiliary factor stimulating DNA polymerase delta) [Fisher 1994, Wang 1991]; Replication factor A (RF-A, multisubunit single-stranded DNA-binding protein, functions as an auxiliary protein for both polymerases alpha and delta, required for initiation and elongation stages of in vitro SV40 DNA replication) [Wang 1991]; Replication factor C (RF-C, multisubunit protein complex with primer/template binding and DNA-dependent ATPase activity, has a profound effect on leading-strand DNA synthesis) [Wang 1991]; Polymerase alpha accessory factors (overview) [Lehman 1989]; proliferating cell nuclear antigen [Aoyagi 1994, Peck 1992]
Inhibitors (-) in Drosophila melanogaster: Mg2+ (DNA polymerase alpha: free Mg2+ competes with primer for enzyme binding, dramatic inhibition at Mg2+ concentration above the optimum) [Fisher 1994]; single-stranded DNA (inhibition of polymerase alpha, competitive with respect to activated DNA substrate) [Fisher 1994]; 2-(p-n-Butylanilino)-2'-deoxyadenosine 5'-triphosphate (DNA polymerase alpha) [Wang 1991]; aphidicolin (DNA polymerase alpha; DNA polymerase delta; DNA polymerase epsilon) [Wang 1991]; Carbonyldiphosphonate (DNA polymerase delta; no inhibition of polymerase alpha) [Wang 1991]; Dideoxynucleoside 5'-triphosphate (DNA polymerase beta) [Wang 1991]; no inhibition by dideoxynucleoside 5'-triphosphate; no inhibition of DNA polymerase beta and gamma by aphidicolin; no inhibition of DNA polymerase beta by N-ethylmaleimide; no inhibition of DNA polymerase beta, gamma, delta, epsilon by 2-(p-n-butylanilino)-2'-deoxyadenosine 5'-triphosphate; no inhibition of polymerase alpha and delta by dideoxynucleoside 5'-triphosphate [Wang 1991]; N-ethylmaleimide (DNA polymerase alpha, gamma, delta) [Wang 1991]; aphidicolin [Lehman 1989, Aoyagi 1994]; N-ethylmaleimide [Lehman 1989, Aoyagi 1994]; KCl [Aoyagi 1994]; aphidicolin (inhibition at 0.01 and 0.1 mg/ml) [Peck 1992]; Dideoxythymidine triphosphate (inhibition at 0.05 mM) [Peck 1992]; KCl (inhibition at 0.2 mM) [Peck 1992]; N2-(p-n-butylphenyl)-2'-deoxyguanosine 5'-triphosphate (inhibition at 0.1 mM) [Peck 1992]; aphidicolin (IC50: 0.01 mM) [Takeuchi 2004]; KCl (150-200 mM) [Takeuchi 2004]; enzyme is resistant to NEM and 2',3'-dideoxythymidine 5-triphosphate [Takeuchi 2004]; Mn2+ (inhibits 3'-5'-proofreading activity, thereby decreasing the fidelity of DNA replication by 50%) [Oshige 2004]; adefovir diphosphate [Mazzucco 2008]; lamivudine triphosphate [Mazzucco 2008]; no inhibition by entecavir [Mazzucco 2008]; tenofovir diphosphate [Mazzucco 2008]; zalcitabine triphosphate [Mazzucco 2008]; zidovudine triphosphate [Mazzucco 2008]; DNA polymerase isozymes alpha, delta and epsilon are not inhibited by diallyl trisulfide, diallyl tetrasulfide, and diallyl pentasulfide [Nishida 2008a]; pyranicin (potent inhibitor) [Takahashi 2008]
IC50 in Drosophila melanogaster: 0.01 mM for aphidicolin (IC50: 0.01 mM) [Takeuchi 2004]; 0.0065 mM for pyranicin (DNA polymerase alpha, in 50 mM Tris-HCl (pH 7.5), 1 mM dithiothreitol, 50% (v/v) glycerol, 0.1 mM EDTA, at 37°C) [Takahashi 2008]; 0.0089 mM for pyranicin (DNA polymerase delta, in 50 mM Tris-HCl (pH 7.5), 1 mM dithiothreitol, 50% (v/v) glycerol, 0.1 mM EDTA, at 37°C) [Takahashi 2008]; 0.014 mM for pyranicin (DNA polymerase epsilon, in 50 mM Tris-HCl (pH 7.5), 1 mM dithiothreitol, 50% (v/v) glycerol, 0.1 mM EDTA, at 37°C) [Takahashi 2008]
KM in Drosophila melanogaster: 0.00012 mM for 2'-deoxyguanosine triphosphate (in 50 mM Tris-HCl (pH 7.6), 100 mM KCl, 5 mM MgCl2, 10% (v/v) glycerol, 1 mM dithiothreitol, at 30°C) [Mazzucco 2008]
Specific activity in Drosophila melanogaster: 0.59 µmol/min/mg [Peck 1992]
Localisation in Drosophila melanogaster: mitochondrion [Luo 2005, Mazzucco 2008]
Source tissue in Drosophila melanogaster: embryo [Fisher 1994, Aoyagi 1994, Peck 1992, Takeuchi 2004, Mazzucco 2008, Takahashi 2008]
Variants in Drosophila melanogaster: DELTA413470 (mutation in the spacer region of the alpha-subunit. Obtained in small amounts due to low solubility, mutant has barely detectable DNA polymerase activity) [Luo 2005]; DELTA483533 (expressed efficiently and purified as soluble holoenzyme complex associated with wild-type beta-subunit. The DNA polymerase activity of the mutant holoenzyme is reduced greatly as compared to wild type) [Luo 2005]; DELTA536581 (expressed efficiently and purified as soluble holoenzyme complex associated with wild-type beta-subunit. The DNA polymerase activity of the mutant enzyme is 80% of wild-type holoenzyme) [Luo 2005]; DELTA666742 (mutation in the spacer region of the alpha-subunit. Obtained in small amounts due to low solubility, mutant has barely detectable DNA polymerase activity) [Luo 2005]; F576A (mutation in alpha-subunit, mutant enzyme retains about 50% of wild-type activity) [Luo 2005]; G575A (mutation in alpha-subunit, mutant enzyme has nearly normal activity) [Luo 2005]; G575A/W576A/F578A (mutation in alpha-subunit completely reduces DNA polymerase activity) [Luo 2005]; K557A (mutation in alpha-subunit, mutant enzyme has nearly normal activity) [Luo 2005]; K687A/D688A/F689A (mutation in alpha-subunit resulted in DNA polymerase activities that is 6080% of wild-type enzyme) [Luo 2005]; L558A (mutation in alpha-subunit, mutant enzyme retains about 50% of wild-type activity) [Luo 2005]; P556A (mutation in alpha-subunit, mutant enzyme has nearly normal activity) [Luo 2005]; P556A/K557A/L558A (mutation in alpha-subunit completely reduces DNA polymerase activity) [Luo 2005]; S719A/Y720A/W721 (mutation in alpha-subunit completely reduces DNA polymerase activity) [Luo 2005]; W576A (mutation in alpha-subunit, mutant enzyme is nearly inactive) [Luo 2005]; Y419A/E420A/D421A (mutation in alpha-subunit resulted in DNA polymerase activities that is 6080% of wild-type enzyme) [Luo 2005]
Subunits in Drosophila melanogaster: x * 35000 + x * 125000, ratio 1:1, DNA polymerase gamma [Wang 1991]; dimer [Wang 1991]; subunit structure of DNA polymerase alpha [Lehman 1989]; x * 182000 (alpha) + x * 60000 (beta) + x * 50000 (gamma), core polymerase [Hübscher 1984]; multipolypeptide complex in prokaryotes and eukaryotes, three structural levels can be distinguished: 1. core polymerase (responsible for basic polymerization step), 2. DNA polymerase holoenzyme (composed of the core polymerase, which is responsible for the basic polymerization step and associated accessory proteins, a complex which is fully active on naturally occuring DNA templates), 3. holoenzyme embedded in a higher order structure, such as an asymmetric dimer or other complex which acts in concert with other known replication enzymes [Hübscher 1984]; dimer (1 * 138000 + 1 * 47000, SDS-PAGE) [Aoyagi 1994]
Molecular weight in Drosophila melanogaster: 35000 Da (x * 35000 + x * 125000, ratio 1:1, DNA polymerase gamma) [Wang 1991]; 40000 Da (vertebrates, DNA polymerase beta) [Wang 1991]; 125000 Da (x * 35000 + x * 125000, ratio 1:1, DNA polymerase gamma) [Wang 1991]; 50000 Da (x * 182000 (alpha) + x * 60000 (beta) + x * 50000 (gamma), core polymerase) [Hübscher 1984]; 60000 Da (x * 182000 (alpha) + x * 60000 (beta) + x * 50000 (gamma), core polymerase) [Hübscher 1984]; 182000 Da (x * 182000 (alpha) + x * 60000 (beta) + x * 50000 (gamma), core polymerase) [Hübscher 1984]; 47000 Da (1 * 138000 + 1 * 47000, SDS-PAGE) [Aoyagi 1994]; 138000 Da (1 * 138000 + 1 * 47000, SDS-PAGE) [Aoyagi 1994]; 185000 Da (gel filtration) [Aoyagi 1994]; 240000 Da (gel filtration) [Takeuchi 2004]
pH optimum in Drosophila melanogaster: 7.2 [Aoyagi 1994]; 7.5 [Takeuchi 2004, Oshige 2004]
pH range in Drosophila melanogaster: 6.5-8.5 (about 50% of maximal activity at pH 6.5 and 8.5) [Takeuchi 2004]
pI in Drosophila melanogaster: 6.8 [Aoyagi 1994]
Stability in Drosophila melanogaster: highly sensitive to freezing and thawing [Peck 1992]
Cloning in Drosophila melanogaster: overview: genetic structure and predicted functional domains [Wang 1991]; mutant proteins expressed from baculovirus constructs in insect cells [Luo 2005]
Purification in Drosophila melanogaster: near homogeneity [Aoyagi 1994]; alpha and delta-type polymerases [Peck 1992]; recombinant mutant proteins [Luo 2005]; DNA polymerase epsilon catalytic subunit [Oshige 2004]
Natural substrates and products in Geobacillus stearothermophilus: deoxynucleoside triphosphate + DNAn -> diphosphate + DNAn+1 [Sellmann 1992, Pavlov 2012]; a 2'-deoxyribonucleoside 5'-triphosphate + DNAn -> diphosphate + DNAn+1 [Cahova 2016]; a 2'-deoxyribonucleoside 5'-triphosphate + DNAn -> diphosphate + DNAn+1 (DNA replication can be accomplished using dNDPs as substrates. In thermophiles, genome replication may be less sensitive to the energy charge of the cell than in mesophiles because thermostable polymerases can accept the diphosphorylated as well as the triphosphorylated substrates. DNA replication is thus less affected by the intracellular ATP/ADP ratio, and the relatively high efficiency with which DNA is synthesized at elevated temperatures suggests that thermophiles may be able to dispense with the triphosphorylated substrates entirely) [Burke 2018]
Substrates and products in Geobacillus stearothermophilus: deoxynucleoside triphosphate + DNAn -> diphosphate + DNAn+1 [Berdis 2009]; deoxynucleoside triphosphate + DNAn -> diphosphate + DNAn+1 (standard substrate PTJ1 and substrate PTJ2) [Pavlov 2012]; 5-ethynyl-dCTP + DNAn -> diphosphate + DNAn+1 [Cahova 2016]; 5-ethynyl-dUTP + DNAn -> diphosphate + DNAn+1 [Cahova 2016]; 5-phenyl-dCTP + DNAn -> diphosphate + DNAn+1 [Cahova 2016]; 5-phenyl-dUTP + DNAn -> diphosphate + DNAn+1 [Cahova 2016]; 5-vinyl-dCTP + DNAn -> diphosphate + DNAn+1 [Cahova 2016]; 5-vinyl-dUTP + DNAn -> diphosphate + DNAn+1 [Cahova 2016]; 7-deaza-dGTP + DNAn -> diphosphate + DNAn+1 [Cahova 2016]; 7-ethynyl-7-deaza-dATP + DNAn -> diphosphate + DNAn+1 [Cahova 2016]; 7-ethynyl-7-deaza-dGTP + DNAn -> diphosphate + DNAn+1 [Cahova 2016]; 7-methyl-7-deaza-dATP + DNAn -> diphosphate + DNAn+1 [Cahova 2016]; 7-methyl-7-deaza-dGTP + DNAn -> diphosphate + DNAn+1 [Cahova 2016]; 7-phenyl-7-deaza-dATP + DNAn -> diphosphate + DNAn+1 [Cahova 2016]; 7-phenyl-7-deaza-dGTP + DNAn -> diphosphate + DNAn+1 [Cahova 2016]; 7-vinyl-7-deaza-dATP + DNAn -> diphosphate + DNAn+1 [Cahova 2016]; 7-vinyl-7-deaza-dGTP + DNAn -> diphosphate + DNAn+1 [Cahova 2016]; a 2'-deoxyribonucleoside 5'-triphosphate + DNAn -> diphosphate + DNAn+1 (systematic study of competition PEX experiments with a series of 7-substituted 7-deazapurine and 5-substituted pyrimidine dNTPs bearing substituents of varying bulkiness in the presence of their natural counterparts (unmodified dNTPs). Most of these modified dNRTP's are good to excellent substrates for Bst and KOD XL polymerases and still moderate to good substrates for Pwo and Vent(exo-) polymerases. 7-Deazapurine dNTPs bearing p-electron-containing substituents (ethynyl and phenyl, as well as 7-vinyl-7-deazaadenine) are generally better substrates of Bst polymerase than natural dATP or dGTP, respectively. The corresponding 5-substituted cytosine dNTP's (dCRTP) are comparable to dCTP, whereas the 5-substituted uracil dURTPs are generally worse substrates than TTP. The measured kinetic parameters follow the same trend and confirm that 7-phenyl-7-deazapurine dNTPs have higher affinity to the active site of the polymerase than their natural counterparts) [Cahova 2016]; dATP + DNAn -> diphosphate + DNAn+1 [Cahova 2016]; dCTP + DNAn -> diphosphate + DNAn+1 [Cahova 2016]; dGTP + DNAn -> diphosphate + DNAn+1 [Cahova 2016]; TTP + DNAn -> diphosphate + DNAn+1 [Cahova 2016]; a 2'-deoxyribonucleoside 5'-triphosphate + DNAn -> diphosphate + DNAn+1 [Burke 2018]
Metals and ions in Geobacillus stearothermophilus: K+ (stimulates) [Sellmann 1992]; K+ (stimulates at 100-200 mM) [Sellmann 1992]; Mg2+ (divalent cation required, Mg2+ or Mn2+) [Sellmann 1992]; Mg2+ (optimal concentration: 5-30 mM) [Sellmann 1992]; Mn2+ (stimulates at 0.4 mM) [Sellmann 1992]; Mn2+ (divalent cation required, Mn2+ or Mg2+) [Sellmann 1992]
Inhibitors (-) in Geobacillus stearothermophilus: Dideoxynucleoside 5'-triphosphate [Sellmann 1992]
KM in Geobacillus stearothermophilus: 0.0032 mM for TTP (pH and temperature not specified in the publication) [Cahova 2016]; 0.0041 mM for 7-phenyl-7-deaza-dGTP (pH and temperature not specified in the publication) [Cahova 2016]; 0.0053 mM for dGTP (pH and temperature not specified in the publication) [Cahova 2016]; 0.0056 mM for 7-phenyl-7-deaza-dATP (pH and temperature not specified in the publication) [Cahova 2016]; 0.006 mM for 5-phenyl-dCTP (pH and temperature not specified in the publication) [Cahova 2016]; 0.0061 mM for 7-methyl-7-deaza-dATP (pH and temperature not specified in the publication) [Cahova 2016]; 0.0063 mM for 5-ethynyl-dUTP (pH and temperature not specified in the publication) [Cahova 2016]; 0.0067 mM for dCTP (pH and temperature not specified in the publication) [Cahova 2016]; 0.0073 mM for 7-ethynyl-7-deaza-dATP (pH and temperature not specified in the publication) [Cahova 2016]; 0.0075 mM for 7-ethynyl-7-deaza-dGTP (pH and temperature not specified in the publication) [Cahova 2016]; 0.0079 mM for 5-phenyl-dUTP (pH and temperature not specified in the publication) [Cahova 2016]; 0.0087 mM for dATP (pH and temperature not specified in the publication) [Cahova 2016]; 0.0095 mM for 7-vinyl-7-deaza-dGTP (pH and temperature not specified in the publication) [Cahova 2016]; 0.0109 mM for 7-vinyl-7-deaza-dATP (pH and temperature not specified in the publication) [Cahova 2016]; 0.0111 mM for 7-methyl-7-deaza-dGTP (pH and temperature not specified in the publication) [Cahova 2016]; 0.0125 mM for 7-deaza-dGTP (pH and temperature not specified in the publication) [Cahova 2016]; 0.0131 mM for 5-vinyl-dUTP (pH and temperature not specified in the publication) [Cahova 2016]; 0.0141 mM for 5-vinyl-dCTP (pH and temperature not specified in the publication) [Cahova 2016]; 0.0151 mM for 5-ethynyl-dCTP (pH and temperature not specified in the publication) [Cahova 2016]
kcat in Geobacillus stearothermophilus: 4.6 s-1 for 5-ethynyl-dUTP (pH and temperature not specified in the publication) [Cahova 2016]; 5.5 s-1 for 7-methyl-7-deaza-dATP (pH and temperature not specified in the publication) [Cahova 2016]; 6.1 s-1 for dCTP (pH and temperature not specified in the publication) [Cahova 2016]; 6.3 s-1 for 7-ethynyl-7-deaza-dATP (pH and temperature not specified in the publication) [Cahova 2016]; 6.6 s-1 for TTP (pH and temperature not specified in the publication) [Cahova 2016]; 7.1 s-1 for 7-vinyl-7-deaza-dATP (pH and temperature not specified in the publication) [Cahova 2016]; 7.5 s-1 for 5-phenyl-dCTP (pH and temperature not specified in the publication) [Cahova 2016]; 8 s-1 for dATP (pH and temperature not specified in the publication) [Cahova 2016]; 9.3 s-1 for 5-phenyl-dUTP (pH and temperature not specified in the publication) [Cahova 2016]; 10.4 s-1 for 5-ethynyl-dCTP (pH and temperature not specified in the publication) [Cahova 2016]; 12.1 s-1 for 7-deaza-dGTP (pH and temperature not specified in the publication) [Cahova 2016]; 12.7 s-1 for 7-methyl-7-deaza-dGTP (pH and temperature not specified in the publication) [Cahova 2016]; 13.1 s-1 for dGTP (pH and temperature not specified in the publication) [Cahova 2016]; 13.5 s-1 for 7-phenyl-7-deaza-dATP (pH and temperature not specified in the publication) [Cahova 2016]; 13.7 s-1 for 7-phenyl-7-deaza-dGTP (pH and temperature not specified in the publication) [Cahova 2016]; 13.8 s-1 for 7-vinyl-7-deaza-dGTP (pH and temperature not specified in the publication) [Cahova 2016]; 15.4 s-1 for 5-vinyl-dCTP (pH and temperature not specified in the publication) [Cahova 2016]; 17.5 s-1 for 7-ethynyl-7-deaza-dGTP (pH and temperature not specified in the publication) [Cahova 2016]; 17.7 s-1 for 5-vinyl-dUTP (pH and temperature not specified in the publication) [Cahova 2016]
kcat/KM in Geobacillus stearothermophilus: 650 mM-1 s-1 for 7-vinyl-7-deaza-dATP (pH and temperature not specified in the publication) [Cahova 2016]; 690 mM-1 s-1 for 5-ethynyl-dCTP (pH and temperature not specified in the publication) [Cahova 2016]; 730 mM-1 s-1 for 5-ethynyl-dUTP (pH and temperature not specified in the publication) [Cahova 2016]; 880 mM-1 s-1 for 7-ethynyl-7-deaza-dATP (pH and temperature not specified in the publication) [Cahova 2016]; 900 mM-1 s-1 for 7-methyl-7-deaza-dATP (pH and temperature not specified in the publication) [Cahova 2016]; 910 mM-1 s-1 for dCTP (pH and temperature not specified in the publication) [Cahova 2016]; 970 mM-1 s-1 for 7-deaza-dGTP (pH and temperature not specified in the publication) [Cahova 2016]; 990 mM-1 s-1 for dATP (pH and temperature not specified in the publication) [Cahova 2016]; 1100 mM-1 s-1 for 5-vinyl-dCTP (pH and temperature not specified in the publication) [Cahova 2016]; 1140 mM-1 s-1 for 7-methyl-7-deaza-dGTP (pH and temperature not specified in the publication) [Cahova 2016]; 1180 mM-1 s-1 for 5-phenyl-dUTP (pH and temperature not specified in the publication) [Cahova 2016]; 1250 mM-1 s-1 for 5-phenyl-dCTP (pH and temperature not specified in the publication) [Cahova 2016]; 1350 mM-1 s-1 for 5-vinyl-dUTP (pH and temperature not specified in the publication) [Cahova 2016]; 1450 mM-1 s-1 for 7-vinyl-7-deaza-dGTP (pH and temperature not specified in the publication) [Cahova 2016]; 2060 mM-1 s-1 for TTP (pH and temperature not specified in the publication) [Cahova 2016]; 2330 mM-1 s-1 for 7-ethynyl-7-deaza-dGTP (pH and temperature not specified in the publication) [Cahova 2016]; 2410 mM-1 s-1 for 7-phenyl-7-deaza-dATP (pH and temperature not specified in the publication) [Cahova 2016]; 2470 mM-1 s-1 for dGTP (pH and temperature not specified in the publication) [Cahova 2016]; 3340 mM-1 s-1 for 7-phenyl-7-deaza-dGTP (pH and temperature not specified in the publication) [Cahova 2016]
Specific activity in Geobacillus stearothermophilus: 26.7 µmol/min/mg [Sellmann 1992]
Function in Geobacillus stearothermophilus: metabolism (DNA replication can be accomplished using dNDPs as substrates. In thermophiles, genome replication may be less sensitive to the energy charge of the cell than in mesophiles because thermostable polymerases can accept the diphosphorylated as well as the triphosphorylated substrates. DNA replication is thus less affected by the intracellular ATP/ADP ratio, and the relatively high efficiency with which DNA is synthesized at elevated temperatures suggests that thermophiles may be able to dispense with the triphosphorylated substrates entirely) [Burke 2018]
Molecular weight in Geobacillus stearothermophilus: 95000 Da (SDS-PAGE) [Sellmann 1992]
pH optimum in Geobacillus stearothermophilus: 8.8 [Sellmann 1992]; 8 (assay at) [Pavlov 2012]
Temperature optimum in Geobacillus stearothermophilus: 60-65 °C [Sellmann 1992]; 25 °C (assay at) [Pavlov 2012]
Thermal stability in Geobacillus stearothermophilus: 80 °C (10 min, inactivation) [Sellmann 1992]; 25-95 °C (thermostability and half-life of the LF Bst polymerase with the attached TopoV's HhH C2 domain increases almost 8fold, as compared to the Bst LF polymerase alone. The effect can be seen up to 95°C. The stabilizing effect of the C3 domain in N-TopoTaq completely disappears if K-Glu is replaced by 0.5 M NaCl, and the stability of N-TopoTaq does not differ from that of the catalytic domain alone, addition of 1 M betaine restores the stabilization provided by the C3 domain. Electrostatic enhancement of diffusion-controlled association. Thermal stabilization of chimeric polymerases occurs due to charge-independant interactions of the polymerase domain and HhH domains) [Pavlov 2012]
Cloning in Geobacillus stearothermophilus: expression of the N-terminal part of the LF Bst polymerase gene in Escherichia coli strain BL21 [Pavlov 2012]
Purification in Geobacillus stearothermophilus: recombinant N-terminal part of the LF Bst polymerase from Escherichia coli strain BL21 by anion exchange chromatography [Pavlov 2012]
Application in Geobacillus stearothermophilus: synthesis (the very good competition of 7-substituted 7-deazapurine dNTPs, and still reasonably good activity of 5-substituted pyrimidine dNTPs, in the presence of their natural counterparts is very encouraging for further development of methods of polymerase synthesis of modified DNA and for possible in cellulo and even in vivo applications if satisfactory delivery of modified dNTPs will be solved) [Cahova 2016]; biotechnology (DNA polymerase plays prominent roles in numerous biotechnologies. The use of diphosphate substrates has the potential to make practical the incorporation of expensive analogs, such as isotopically labeled or chemically modified nucleotides, eliminating the need for challenging triphosphate syntheses. This feature of DNA polymerases may also provide a method for detecting nucleotides used in high-throughput DNA sequencing) [Burke 2018]

Enzyme: EC 2.7.7.7: DNA-directed DNA polymerase.
Protein in Drosophila melanogaster: studied in [Fisher 1994, Lehman 1989, Hübscher 1984, Aoyagi 1994, Peck 1992, Takeuchi 2004, Luo 2005, Oshige 2004, Mazzucco 2008, Nishida 2008a, Takahashi 2008]; 5 cellular DNA template-dependent DNA polymerases are encoded by distinct genes: polymerase alpha, i.e. pol I, polymerase beta, only in vertebrates, polymerase gamma, required for mitochondrial DNA replication but encoded in the nucleus, polymerase delta, enzymes in mammalian cell contain tightly associated 3'-5'-exonuclease activities, 2 forms: proliferating cell nuclear antigen-dependent and a proliferating cell nuclear antigen-independent, also called DNA polymerase delta II, now named DNA polymerase epsilon, polymerase epsilon, tightly associated 3'-5'-exonuclease activity, formerly named DNA polymerase delta II [Wang 1991]
Names used in Drosophila melanogaster: Dmpol zeta [Takeuchi 2004]; DNA polymerase zeta [Takeuchi 2004]; DNA polymerase epsilon [Oshige 2004]; DNA polymerase gamma [Mazzucco 2008]; Pol gamma [Mazzucco 2008]; DNA polymerase [Nishida 2008a, Takahashi 2008]; pol alpha (isozyme) [Nishida 2008a, Takahashi 2008]; pol delta (isozyme) [Nishida 2008a, Takahashi 2008]; POl epsilon (isozyme) [Nishida 2008a, Takahashi 2008]
Protein in Geobacillus stearothermophilus: studied in [Sellmann 1992, Berdis 2009, Cahova 2016]; ATCC12980D-5 [Pavlov 2012]; polA (P52026) [Burke 2018]
Names used in Geobacillus stearothermophilus: DNA polymerase [Berdis 2009]; Pol [Berdis 2009]; Bst DNA polymerase [Pavlov 2012]

References:
[Fisher 1994] Fisher, P.A. Enzymologic mechanism of replicative DNA polymerases in higher eukaryotes (1994), Prog. Nucleic Acid Res. Mol. Biol., 47, 371-397.
[Wang 1991] Wang, T.S.F. Eukaryotic DNA polymerases (1991), Annu. Rev. Biochem., 60, 513-552.
[Lehman 1989] Lehman, I.R.; Karguni, L.S. DNA polymerase alpha (1989), J. Biol. Chem., 264, 4265-4268.
[Hübscher 1984] Hübscher, U. DNA polymerase holoenzymes (1984), Trends Biochem. Sci., 9, 390-393.
[Sellmann 1992] Sellmann, E.; Schröder, K.L.; Knoblich, I.M.; Westermann, P. Purification and characterization of DNA polymerases from Bacillus species (1992), J. Bacteriol., 174, 4350-4355.
[Aoyagi 1994] Aoyagi, N.; Matsuoka, S.; Furunobu, A; Matsukage, A.; Sakaguchi, K. Drosophila DNA polymerase delta. Purification and characterization (1994), J. Biol. Chem., 169, 6045-5050.
[Peck 1992] Peck, V.M.; Germer, E.W.; Cress, A.E. delta-type DNA polymerase characterized from Drosophila melanogaster embryos (1992), Nucleic Acids Res., 20, 5779-5784.
[Takeuchi 2004] Takeuchi, R.; Oshige, M.; Uchida, M.; Ishikawa, G.; Takata, K.; Shimanouchi, K.; Kanai, Y.; Ruike, T.; Morioka, H.; Sakaguchi, K. Purification of Drosophila DNA polymerase zeta by REV1 protein-affinity chromatography (2004), Biochem. J., 382, 535-543.
[Luo 2005] Luo, N.; Kaguni, L.S. Mutations in the spacer region of Drosophila mitochondrial DNA polymerase affect DNA binding, processivity, and the balance between Pol and Exo function (2005), J. Biol. Chem., 280, 2491-2497.
[Oshige 2004] Oshige, M.; Takeuchi, R.; Ruike, R.; Kuroda, K.; Sakaguchi, K. Subunit protein-affinity isolation of Drosophila DNA polymerase epsilon catalytic subunit (2004), Protein Expr. Purif., 35, 248-256.
[Mazzucco 2008] Mazzucco, C.E.; Hamatake, R.K.; Colonno, R.J.; Tenney, D.J. Entecavir for treatment of hepatitis B virus displays no in vitro mitochondrial toxicity or DNA polymerase gamma inhibition (2008), Antimicrob. Agents Chemother., 52, 598-605.
[Nishida 2008a] Nishida, M.; Hada, T.; Kuramochi, K.; Yoshida, H.; Yonezawa, Y.; Kuriyama, I.; Sugawara, F.; Yoshida, H.; Mizushina, Y. Diallyl sulfides: Selective inhibitors of family X DNA polymerases from garlic (Allium sativum L.) (2008), Food Chem., 108, 551-560.
[Takahashi 2008] Takahashi, S.; Yonezawa, Y.; Kubota, A.; Ogawa, N.; Maeda, K.; Koshino, H.; Nakata, T.; Yoshida, H.; Mizushina, Y. Pyranicin, a non-classical annonaceous acetogenin, is a potent inhibitor of DNA polymerase, topoisomerase and human cancer cell growth (2008), Int. J. Oncol., 32, 451-458.
[Berdis 2009] Berdis, A. Mechanisms of DNA polymerases (2009), Chem. Rev., 109, 2862-2879.
[Pavlov 2012] Pavlov, A.R.; Pavlova, N.V.; Kozyavkin, S.A.; Slesarev, A.I. Cooperation between catalytic and DNA binding domains enhances thermostability and supports DNA synthesis at higher temperatures by thermostable DNA polymerases (2012), Biochemistry, 51, 2032-2043.
[Cahova 2016] Cahova, H.; Panattoni, A.; Kielkowski, P.; Fanfrlik, J.; Hocek, M. 5-Substituted pyrimidine and 7-substituted 7-deazapurine dNTPs as substrates for DNA polymerases in competitive primer extension in the presence of natural dNTPs (2016), ACS Chem. Biol., 11, 3165-3171 .
[Burke 2018] Burke, C.R.; Luptak, A. DNA synthesis from diphosphate substrates by DNA polymerases (2018), Proc. Natl. Acad. Sci. USA, 115, 980-985 .